c1qb (ZFIN:ZDB-GENE-040801-223)
Organism: Danio rerio
Type: Gene Ontology causal activity model

Annotated activities:
- c1qb acts causally upstream of or within complement activation, classical pathway [PMID 20615881]